NAD+ + (S)-Malic acid = NADH + Oxaloacetic acid ( Citrate cycle )

Organism: Homo sapiens
Source: INOH (Pathway Commons 12) MI0035349

Steps:

(1) Oxidation/reduction
Equation: NAD+ + (S)-Malic acid <=> NADH + Oxaloacetic acid
Compartment: cell
Catalyst: MDH2 | MDH1
Follows, from another pathway: (S)-Malic acid = Fumaric acid + H2O ( Citrate cycle ); GTP + Oxaloacetic acid = GDP + Phosphoenol-pyruvic acid + CO2 ( Citrate cycle ); ATP + CoA + Citric acid = ADP + Acetyl-CoA + Oxaloacetic acid + Orthophosphate ( Citrate cycle ); ATP + Pyruvic acid + CO2 + H2O = ADP + Oxaloacetic acid + Orthophosphate ( Citrate cycle )

Participating genes (2): MDH1, MDH2